Pathway: cell wall polysaccharide biosynthesis
Organism: Escherichia coli O6:H1 (strain CFT073 / ATCC 700928 / UPEC)

Class: Cell wall biogenesis

Member: Peptidoglycan L,D-endopeptidase MepK, gene mepK (c1068), UniProt P0AB07, EC 3.4.-.-
  Cofactors: Zn(2+)
  Function: L,D-endopeptidase that cleaves meso-diaminopimelic acid (mDAP)-mDAP cross-links in peptidoglycan. It works in conjunction with other elongation-specific D,D-endopeptidases to make space for efficient incorporation of nascent peptidoglycan strands into the sacculus and thus enable cell wall expansion.
  Evidence for the pathway: by similarity
Member: Murein DD-endopeptidase MepM, gene mepM (c2270), UniProt P0AFT0, EC 3.4.24.-
  Cofactors: Zn(2+)
  Location: Cell membrane; Single-pass membrane protein
  Function: A murein DD-endopeptidase with specificity for D-Ala-meso-diaminopimelic acid (mDAP) cross-links. Its role is probably to cleave D-Ala-mDAP cross-links to allow insertion of new glycans and thus cell wall expansion. Functionally redundant with MepM and MepH (By similarity).
Member: Murein DD-endopeptidase MepS/Murein LD-carboxypeptidase, gene mepS (c2712), UniProt P0AFV5, EC 3.4.-.-, 3.4.17.13
  N-acetyl-D-glucosaminyl-N-acetylmuramoyl-L-alanyl-meso-2,6-diaminoheptanedioyl-D-alanine + H2O = N-acetyl-D-glucosaminyl-N-acetylmuramoyl-L-alanyl-meso-2,6-diaminoheptanedioate + D-alanine [RHEA:48688]
  Location: Cell outer membrane; Lipid-anchor
